MNXR183450: S-adenosyl-L-methionine:tRNA(Phe) {7-[(3S)-3-amino-3-(methoxycarbonyl)propyl]wyosine37-N}-methyltransferase (carbon dioxide-adding)

Reaction: S-adenosyl-L-homocysteine + Wybutosine in tRNA(Phe) = S-adenosyl-L-methionine + CO2 + 7-[(3S)-3-Amino-3-(methoxycarbonyl)propyl]wyosine in tRNA(Phe)
Not balanced or not checked.
Compounds:
- S-adenosyl-L-homocysteine (MNXM1102167; chebi:57856), C14H20N6O5S, charge 0, SMILES NC1=NC=NC2=C1N=CN2[C@@H]1O[C@H](CSCC[C@H]([NH3+])C(=O)[O-])[C@@H](O)[C@H]1O
- Wybutosine in tRNA(Phe) (MNXM744127; seedM:cpd31262)
- S-adenosyl-L-methionine (MNXM1363767; chebi:59789), C15H23N6O5S, charge 1, SMILES C[S+](CC[C@H]([NH3+])C(=O)[O-])C[C@H]1O[C@@H](N2C=NC3=C2N=CN=C3N)[C@H](O)[C@@H]1O
- CO2 (MNXM13; chebi:16526), CO2, charge 0, SMILES O=C=O
- 7-[(3S)-3-Amino-3-(methoxycarbonyl)propyl]wyosine in tRNA(Phe) (MNXM744126; seedM:cpd31261)
EC numbers: 2.3.1.231 (tRNA(Phe) {7-[3-amino-3-(methoxycarbonyl)propyl]wyosine(37)-N}-methoxycarbonyltransferase)

The same reaction in each source database:
- ModelSEED rxn40343 (S-adenosyl-L-methionine:tRNA(Phe) {7-[(3S)-3-amino-3-(methoxycarbonyl)propyl]wyosine37-N}-methyltransferase (carbon dioxide-adding)): CO2 + S-Adenosyl-L-methionine + 7-[(3S)-3-Amino-3-(methoxycarbonyl)propyl]wyosine in tRNA(Phe) = S-Adenosyl-homocysteine + 3 H+ + Wybutosine in tRNA(Phe)
